One subsystem of iEcDH1_1363, a genome-scale metabolic model of Escherichia coli DH1: 1 reaction and 1 gene.
The model file names no subsystems; reactions are grouped by the subsystem or pathway that their identifiers have in BiGG, VMH, KEGG or MetaCyc, so a group may be only a fragment of its pathway.

1. URFGTT, EC 2.1.1.163, 2.1.1.201
   2-Octaprenyl-6-methoxy-1,4-benzoquinone + S-Adenosyl-L-methionine -> 2-Octaprenyl-3-methyl-6-methoxy-1,4-benzoquinone + S-Adenosyl-L-homocysteine + H+  (cytosol)
   Genes: EcDH1_4146
   Rhea 26464, 26463; KEGG R04990; MetaNetX MNXR105158

Subsystem: Ubiquinone Biosynthesis